iAB_RBC_283: Glutamate metabolism
Organism: Homo sapiens
2 reactions and 2 genes.

- ATP + L-Glutamate + Ammonium → ADP + L-Glutamine + H+ + Phosphate in the cytosol. Glutamine synthetase (EC 6.3.1.2), encoded by GLUL.
- Oxidized glutathione + H+ + NADPH → 2 Reduced glutathione + NADP+ in the cytosol. Glutathione oxidoreductase (EC 1.8.1.7), encoded by GSR.

Genes: GLUL, GSR